MNXR162409: Oxidation of pitavastatin to pitavastatin-M13 in hepatocytes

Reaction: H(+) (MNXM1) + 2 O2 (MNXM735438) + NADPH (MNXM738702) + Pitavastatin (MNXM744865) = NADP(+) (MNXM5) + H2O2 (MNXM732620) + Pitavastatin-M13 (MNXM744868)
Mass and charge balanced.
Compounds:
- H(+) (MNXM1; mnx:PROTON), H, charge 1, SMILES [H+]
- O2 (MNXM735438; chebi:15379), O2, charge 0, SMILES O=O
- NADPH (MNXM738702; chebi:57783), C21H26N7O17P3, charge -4, SMILES NC(=O)C1=CN([C@@H]2O[C@H](COP(=O)([O-])OP(=O)([O-])OC[C@H]3O[C@@H](N4C=NC5=C4N=CN=C5N)[C@H](OP(=O)([O-])[O-])[C@@H]3O)[C@@H](O)[C@H]2O)C=CC1
- Pitavastatin (MNXM744865; biggM:ptvst), C50H46CaF2N2O8, charge 0, SMILES O=C([O-])CC(O)CC(O)/C=C/C1=C(C2CC2)N=C2C=CC=CC2=C1C1=CC=C(F)C=C1.O=C([O-])CC(O)CC(O)/C=C/C1=C(C2CC2)N=C2C=CC=CC2=C1C1=CC=C(F)C=C1.[Ca+2]
- NADP(+) (MNXM5; chebi:58349), C21H25N7O17P3, charge -3, SMILES NC(=O)C1=CC=C[N+]([C@@H]2O[C@H](COP(=O)([O-])OP(=O)([O-])OC[C@H]3O[C@@H](N4C=NC5=C4N=CN=C5N)[C@H](OP(=O)([O-])[O-])[C@@H]3O)[C@@H](O)[C@H]2O)=C1
- H2O2 (MNXM732620; chebi:16240), H2O2, charge 0, SMILES [H]OO[H]
- Pitavastatin-M13 (MNXM744868; biggM:ptvstm13), C50H46CaF2N2O10, charge 0, SMILES O=C([O-])CC(O)CC(O)/C=C/C1=C(C2CC2)N=C2C(O)=CC=CC2=C1C1=CC=C(F)C=C1.O=C([O-])CC(O)CC(O)/C=C/C1=C(C2CC2)N=C2C(O)=CC=CC2=C1C1=CC=C(F)C=C1.[Ca+2]

The same reaction in each source database:
- BiGG PTVSTM13hr (Oxidation of pitavastatin to pitavastatin-M13 in hepatocytes): Nicotinamide adenine dinucleotide phosphate + Hydrogen peroxide + Pitavastatin-M13 = H+ + Nicotinamide adenine dinucleotide phosphate - reduced + 2 O2 O2 + Pitavastatin
